Subunit: TRBC1
Organism: Homo sapiens

Complexes listed under this subunit:
TRBC1, Q6P4G7 [PDB; PDB:2nw2]
TRBC1 x2 [PDB; PDB:2axh, PDB:2cde]
K7N5N2 x2, TRBC1 x2 [PDB; PDB:4gg8]